beta-Hydroxy-L-tyrosyl-[pcp] (cpd13433) in ModelSEED biochemistry

formula C9H11NO3RS, charge 1, mass 213.0; SMILES *SC(=O)[C@@H]([NH3+])C(O)c1ccc(O)cc1

KEGG C12462

Formed in:
- O2 + 2 H+ + L-Tyrosyl-[pcp] <=> H2O + beta-Hydroxy-L-tyrosyl-[pcp] (rxn07155)
Consumed in:
- beta-Hydroxy-L-tyrosyl-[pcp] <=> 3 H+ + beta-Keto-L-tyrosyl-[pcp] (rxn07156)
- beta-Hydroxy-L-tyrosyl-[pcp] <=> 3-Dimethylallyl-beta-hydroxy-L-tyrosyl-[pcp] (rxn07161)